Putative mechanisms of acute AMPK activation, with AICAR or A769662, in inhibiting EDH‐like relaxations in rat superior mesenteric arteries
Acute activation of endothelial AMPK surprisingly inhibits endothelium‐dependent hyperpolarization‐like relaxations in rat mesenteric arteries. Hui Chen, et al. Br J Pharmacol. 2019 Aug;176(16):2905-2921. PMC6637042, F12

Putative mechanisms of acute AMPK activation, with AICAR or A769662, in inhibiting EDH‐like relaxations in rat superior mesenteric arteries. AICAR and A769662, two AMPK activators with different chemical structures and binding sites on the enzyme, act at different locations in the arteries to inhibit EDH‐like relaxations; AICAR inhibits the endothelial KCasignalling pathway, while A769662 in addition inhibits signalling downstream of the hyperpolarization of the vascular smooth muscle cells, probably through inhibition of calcium mobilization from intracellular stores and/or depression of the contractile machinery of the vascular smooth muscle. When eNOS is operative, NO, produced by eNOS, curtails the EDH component; in addition, it activates AMPK, which in turn, leads to phosphorylation of eNOS at the inhibitory Thr495 site and thus reduces the generation of endogenous endothelium‐derived NO by eNOS, forming a feedback loop between AMPK and eNOS. AMPK, AMP‐activated protein kinase; EDH, endothelium‐dependent hyperpolarization; eNOS, endothelial NOS; IKCa, KCa3.1 channel; KIR (Kir), inwardly rectifying potassium channel; M3, muscarinic M3 receptor; MLC, myosin light chain; MLCK, myosin light chain kinase; P, phosphorylation; SKCa, KCa2 channel; SR, sarcoplasmic reticulum
